Compound: cis-3-Enoyl-CoA
KEGG compound C05057

Properties
* Formula: C25H39N7O17P3SR

Cross-references
* PubChem: 7516
* ChEBI: 27773
